Acrolein (part 19 of 29)
Homo sapiens, Comparative Toxicogenomics Database, MeSH D000171

- [Air Pollutants results in increased abundance of [Acrolein co-treated with methacrylaldehyde co-treated with alpha-pinene co-treated with Ozone]] which results in decreased expression of POLM mRNA (PMID 32699268)
- [Acrolein co-treated with methacrylaldehyde co-treated with alpha-pinene co-treated with Ozone] results in increased oxidation of POLR1D mRNA (PMID 32699268)
- [Air Pollutants results in increased abundance of [Acrolein co-treated with methacrylaldehyde co-treated with alpha-pinene co-treated with Ozone]] which results in increased oxidation of POLR1D mRNA (PMID 32699268)
- [Acrolein co-treated with methacrylaldehyde co-treated with Ozone] results in increased expression of POLR2J3 mRNA (PMID 32845096)
- [Acrolein co-treated with methacrylaldehyde co-treated with alpha-pinene co-treated with Ozone] results in increased oxidation of POLR3E mRNA (PMID 32699268)
- [Air Pollutants results in increased abundance of [Acrolein co-treated with methacrylaldehyde co-treated with alpha-pinene co-treated with Ozone]] which results in increased oxidation of POLR3E mRNA (PMID 32699268)
- [Acrolein co-treated with methacrylaldehyde co-treated with alpha-pinene co-treated with Ozone] affects the expression of POLR3H mRNA (PMID 32699268)
- [Air Pollutants results in increased abundance of [Acrolein co-treated with methacrylaldehyde co-treated with alpha-pinene co-treated with Ozone]] which affects the expression of POLR3H mRNA (PMID 32699268)
- [Acrolein co-treated with methacrylaldehyde co-treated with alpha-pinene co-treated with Ozone] results in increased oxidation of POLRMT mRNA (PMID 32699268)
- [Air Pollutants results in increased abundance of [Acrolein co-treated with methacrylaldehyde co-treated with alpha-pinene co-treated with Ozone]] which results in increased oxidation of POLRMT mRNA (PMID 32699268)
- [Acrolein co-treated with methacrylaldehyde co-treated with alpha-pinene co-treated with Ozone] results in decreased expression of POMK mRNA (PMID 32699268)
- [Air Pollutants results in increased abundance of [Acrolein co-treated with methacrylaldehyde co-treated with alpha-pinene co-treated with Ozone]] which results in decreased expression of POMK mRNA (PMID 32699268)
- [Acrolein co-treated with methacrylaldehyde co-treated with alpha-pinene co-treated with Ozone] results in decreased expression of and results in increased oxidation of POMT1 mRNA (PMID 32699268)
- [Acrolein co-treated with methacrylaldehyde co-treated with Ozone] results in increased oxidation of POMT1 mRNA (PMID 32845096)
- [Air Pollutants results in increased abundance of [Acrolein co-treated with methacrylaldehyde co-treated with alpha-pinene co-treated with Ozone]] which results in decreased expression of and results in increased oxidation of POMT1 mRNA (PMID 32699268)
- PON1 protein results in increased metabolism of [Acrolein binds to Ascorbic Acid] (PMID 20353174)
- [PON1 protein results in increased metabolism of [Acrolein binds to Ascorbic Acid]] which results in increased chemical synthesis of 5,6,7,8-tetrahydroxy-4-oxooctanal (PMID 20353174)
- PON2 protein results in increased metabolism of [Acrolein binds to Ascorbic Acid] (PMID 20353174)
- [PON2 protein results in increased metabolism of [Acrolein binds to Ascorbic Acid]] which results in increased chemical synthesis of 5,6,7,8-tetrahydroxy-4-oxooctanal (PMID 20353174)
- [Acrolein co-treated with methacrylaldehyde co-treated with alpha-pinene co-treated with Ozone] results in increased oxidation of POP1 mRNA (PMID 32699268)
- [Air Pollutants results in increased abundance of [Acrolein co-treated with methacrylaldehyde co-treated with alpha-pinene co-treated with Ozone]] which results in increased oxidation of POP1 mRNA (PMID 32699268)
- [Acrolein co-treated with methacrylaldehyde co-treated with alpha-pinene co-treated with Ozone] results in increased oxidation of POR mRNA (PMID 32699268)
- [Air Pollutants results in increased abundance of [Acrolein co-treated with methacrylaldehyde co-treated with alpha-pinene co-treated with Ozone]] which results in increased oxidation of POR mRNA (PMID 32699268)
- [Acrolein co-treated with methacrylaldehyde co-treated with alpha-pinene co-treated with Ozone] results in decreased expression of and results in increased oxidation of POU2F1 mRNA (PMID 32699268)
- [Acrolein co-treated with methacrylaldehyde co-treated with Ozone] results in increased oxidation of POU2F1 mRNA (PMID 32845096)
- [Air Pollutants results in increased abundance of [Acrolein co-treated with methacrylaldehyde co-treated with alpha-pinene co-treated with Ozone]] which results in decreased expression of and results in increased oxidation of POU2F1 mRNA (PMID 32699268)
- [Acrolein co-treated with methacrylaldehyde co-treated with alpha-pinene co-treated with Ozone] results in decreased expression of and results in increased oxidation of PPARG mRNA (PMID 32699268)
- [Air Pollutants results in increased abundance of [Acrolein co-treated with methacrylaldehyde co-treated with alpha-pinene co-treated with Ozone]] which results in decreased expression of and results in increased oxidation of PPARG mRNA (PMID 32699268)
- [Acrolein co-treated with methacrylaldehyde co-treated with alpha-pinene co-treated with Ozone] results in increased oxidation of PPFIA1 mRNA (PMID 32699268)
- [Air Pollutants results in increased abundance of [Acrolein co-treated with methacrylaldehyde co-treated with alpha-pinene co-treated with Ozone]] which results in increased oxidation of PPFIA1 mRNA (PMID 32699268)
- [Acrolein co-treated with methacrylaldehyde co-treated with alpha-pinene co-treated with Ozone] results in decreased expression of PPFIBP1 mRNA (PMID 32699268)
- [Air Pollutants results in increased abundance of [Acrolein co-treated with methacrylaldehyde co-treated with alpha-pinene co-treated with Ozone]] which results in decreased expression of PPFIBP1 mRNA (PMID 32699268)
- [Acrolein co-treated with methacrylaldehyde co-treated with alpha-pinene co-treated with Ozone] results in increased oxidation of PPHLN1 mRNA (PMID 32699268)
- [Air Pollutants results in increased abundance of [Acrolein co-treated with methacrylaldehyde co-treated with alpha-pinene co-treated with Ozone]] which results in increased oxidation of PPHLN1 mRNA (PMID 32699268)
- [Acrolein co-treated with methacrylaldehyde co-treated with alpha-pinene co-treated with Ozone] results in increased oxidation of PPIL1 mRNA (PMID 32699268)
- [Air Pollutants results in increased abundance of [Acrolein co-treated with methacrylaldehyde co-treated with alpha-pinene co-treated with Ozone]] which results in increased oxidation of PPIL1 mRNA (PMID 32699268)
- [Acrolein co-treated with methacrylaldehyde co-treated with alpha-pinene co-treated with Ozone] results in increased expression of PPIL2 mRNA (PMID 32699268)
- [Air Pollutants results in increased abundance of [Acrolein co-treated with methacrylaldehyde co-treated with alpha-pinene co-treated with Ozone]] which results in increased expression of PPIL2 mRNA (PMID 32699268)
- [Acrolein co-treated with methacrylaldehyde co-treated with alpha-pinene co-treated with Ozone] results in decreased expression of and results in increased oxidation of PPIP5K1 mRNA (PMID 32699268)
- [Air Pollutants results in increased abundance of [Acrolein co-treated with methacrylaldehyde co-treated with alpha-pinene co-treated with Ozone]] which results in decreased expression of and results in increased oxidation of PPIP5K1 mRNA (PMID 32699268)
- [Acrolein co-treated with methacrylaldehyde co-treated with alpha-pinene co-treated with Ozone] results in increased oxidation of PPL mRNA (PMID 32699268)
- [Air Pollutants results in increased abundance of [Acrolein co-treated with methacrylaldehyde co-treated with alpha-pinene co-treated with Ozone]] which results in increased oxidation of PPL mRNA (PMID 32699268)
- [Acrolein co-treated with methacrylaldehyde co-treated with alpha-pinene co-treated with Ozone] results in increased oxidation of PPM1B mRNA (PMID 32699268)
- [Air Pollutants results in increased abundance of [Acrolein co-treated with methacrylaldehyde co-treated with alpha-pinene co-treated with Ozone]] which results in increased oxidation of PPM1B mRNA (PMID 32699268)
- [Acrolein co-treated with methacrylaldehyde co-treated with alpha-pinene co-treated with Ozone] results in increased oxidation of PPP1R16A mRNA (PMID 32699268)
- [Acrolein co-treated with methacrylaldehyde co-treated with Ozone] results in increased oxidation of PPP1R16A mRNA (PMID 32845096)
- [Air Pollutants results in increased abundance of [Acrolein co-treated with methacrylaldehyde co-treated with alpha-pinene co-treated with Ozone]] which results in increased oxidation of PPP1R16A mRNA (PMID 32699268)
- [Acrolein co-treated with methacrylaldehyde co-treated with alpha-pinene co-treated with Ozone] results in increased expression of PPP1R9A mRNA (PMID 32699268)
- [Air Pollutants results in increased abundance of [Acrolein co-treated with methacrylaldehyde co-treated with alpha-pinene co-treated with Ozone]] which results in increased expression of PPP1R9A mRNA (PMID 32699268)
- [Acrolein co-treated with methacrylaldehyde co-treated with alpha-pinene co-treated with Ozone] results in increased oxidation of PPP3CA mRNA (PMID 32699268)
- [Air Pollutants results in increased abundance of [Acrolein co-treated with methacrylaldehyde co-treated with alpha-pinene co-treated with Ozone]] which results in increased oxidation of PPP3CA mRNA (PMID 32699268)
- [Acrolein co-treated with methacrylaldehyde co-treated with alpha-pinene co-treated with Ozone] results in increased expression of PPP4C mRNA (PMID 32699268)
- [Air Pollutants results in increased abundance of [Acrolein co-treated with methacrylaldehyde co-treated with alpha-pinene co-treated with Ozone]] which results in increased expression of PPP4C mRNA (PMID 32699268)
- [Acrolein co-treated with methacrylaldehyde co-treated with alpha-pinene co-treated with Ozone] results in increased oxidation of PPP4R1 mRNA (PMID 32699268)
- [Air Pollutants results in increased abundance of [Acrolein co-treated with methacrylaldehyde co-treated with alpha-pinene co-treated with Ozone]] which results in increased oxidation of PPP4R1 mRNA (PMID 32699268)
- [Acrolein co-treated with methacrylaldehyde co-treated with alpha-pinene co-treated with Ozone] results in increased oxidation of PPP4R3B mRNA (PMID 32699268)
- [Air Pollutants results in increased abundance of [Acrolein co-treated with methacrylaldehyde co-treated with alpha-pinene co-treated with Ozone]] which results in increased oxidation of PPP4R3B mRNA (PMID 32699268)
- [Acrolein co-treated with methacrylaldehyde co-treated with alpha-pinene co-treated with Ozone] results in increased oxidation of PPP6R1 mRNA (PMID 32699268)
- [Air Pollutants results in increased abundance of [Acrolein co-treated with methacrylaldehyde co-treated with alpha-pinene co-treated with Ozone]] which results in increased oxidation of PPP6R1 mRNA (PMID 32699268)
- [Acrolein co-treated with methacrylaldehyde co-treated with alpha-pinene co-treated with Ozone] results in increased oxidation of PPP6R3 mRNA (PMID 32699268)
- [Air Pollutants results in increased abundance of [Acrolein co-treated with methacrylaldehyde co-treated with alpha-pinene co-treated with Ozone]] which results in increased oxidation of PPP6R3 mRNA (PMID 32699268)
- [Acrolein co-treated with methacrylaldehyde co-treated with alpha-pinene co-treated with Ozone] results in decreased expression of and results in increased oxidation of PPT1 mRNA (PMID 32699268)
- [Acrolein co-treated with methacrylaldehyde co-treated with Ozone] results in increased oxidation of PPT1 mRNA (PMID 32845096)
- [Air Pollutants results in increased abundance of [Acrolein co-treated with methacrylaldehyde co-treated with alpha-pinene co-treated with Ozone]] which results in decreased expression of and results in increased oxidation of PPT1 mRNA (PMID 32699268)
- [Acrolein co-treated with methacrylaldehyde co-treated with Ozone] results in increased expression of PRDM10 mRNA (PMID 32845096)
- [Acrolein co-treated with methacrylaldehyde co-treated with alpha-pinene co-treated with Ozone] results in increased expression of PRDM15 mRNA (PMID 32699268)
- [Acrolein co-treated with methacrylaldehyde co-treated with Ozone] results in increased expression of PRDM15 mRNA (PMID 32845096)
- [Air Pollutants results in increased abundance of [Acrolein co-treated with methacrylaldehyde co-treated with alpha-pinene co-treated with Ozone]] which results in increased expression of PRDM15 mRNA (PMID 32699268)
- [Acrolein co-treated with methacrylaldehyde co-treated with alpha-pinene co-treated with Ozone] results in increased expression of PRDM2 mRNA (PMID 32699268)
- [Acrolein co-treated with methacrylaldehyde co-treated with Ozone] results in increased expression of PRDM2 mRNA (PMID 32845096)
- [Air Pollutants results in increased abundance of [Acrolein co-treated with methacrylaldehyde co-treated with alpha-pinene co-treated with Ozone]] which results in increased expression of PRDM2 mRNA (PMID 32699268)
- [Acrolein co-treated with methacrylaldehyde co-treated with alpha-pinene co-treated with Ozone] results in increased expression of PREB mRNA (PMID 32699268)
- [Air Pollutants results in increased abundance of [Acrolein co-treated with methacrylaldehyde co-treated with alpha-pinene co-treated with Ozone]] which results in increased expression of PREB mRNA (PMID 32699268)
- [Acrolein co-treated with methacrylaldehyde co-treated with alpha-pinene co-treated with Ozone] results in increased expression of PREPL mRNA (PMID 32699268)
- [Air Pollutants results in increased abundance of [Acrolein co-treated with methacrylaldehyde co-treated with alpha-pinene co-treated with Ozone]] which results in increased expression of PREPL mRNA (PMID 32699268)
- [Acrolein co-treated with methacrylaldehyde co-treated with alpha-pinene co-treated with Ozone] results in decreased expression of PRICKLE1 mRNA (PMID 32699268)
- [Acrolein co-treated with methacrylaldehyde co-treated with Ozone] results in increased expression of PRICKLE1 mRNA (PMID 32845096)
- [Air Pollutants results in increased abundance of [Acrolein co-treated with methacrylaldehyde co-treated with alpha-pinene co-treated with Ozone]] which results in decreased expression of PRICKLE1 mRNA (PMID 32699268)
- [Acrolein co-treated with methacrylaldehyde co-treated with alpha-pinene co-treated with Ozone] results in increased oxidation of PRKAB1 mRNA (PMID 32699268)
- [Air Pollutants results in increased abundance of [Acrolein co-treated with methacrylaldehyde co-treated with alpha-pinene co-treated with Ozone]] which results in increased oxidation of PRKAB1 mRNA (PMID 32699268)
- [Acrolein co-treated with methacrylaldehyde co-treated with alpha-pinene co-treated with Ozone] results in increased expression of PRKAG1 mRNA (PMID 32699268)
- [Air Pollutants results in increased abundance of [Acrolein co-treated with methacrylaldehyde co-treated with alpha-pinene co-treated with Ozone]] which results in increased expression of PRKAG1 mRNA (PMID 32699268)
- [Acrolein co-treated with methacrylaldehyde co-treated with alpha-pinene co-treated with Ozone] results in decreased expression of and results in increased oxidation of PRKAR1A mRNA (PMID 32699268)
- [Air Pollutants results in increased abundance of [Acrolein co-treated with methacrylaldehyde co-treated with alpha-pinene co-treated with Ozone]] which results in decreased expression of and results in increased oxidation of PRKAR1A mRNA (PMID 32699268)
- [Acrolein co-treated with methacrylaldehyde co-treated with alpha-pinene co-treated with Ozone] results in increased oxidation of PRKAR2A mRNA (PMID 32699268)
- [Air Pollutants results in increased abundance of [Acrolein co-treated with methacrylaldehyde co-treated with alpha-pinene co-treated with Ozone]] which results in increased oxidation of PRKAR2A mRNA (PMID 32699268)
- [Acrolein co-treated with methacrylaldehyde co-treated with alpha-pinene co-treated with Ozone] results in increased expression of PRKCSH mRNA (PMID 32699268)
- [Air Pollutants results in increased abundance of [Acrolein co-treated with methacrylaldehyde co-treated with alpha-pinene co-treated with Ozone]] which results in increased expression of PRKCSH mRNA (PMID 32699268)
- [Acrolein co-treated with methacrylaldehyde co-treated with alpha-pinene co-treated with Ozone] results in increased oxidation of PRKDC mRNA (PMID 32699268)
- [Air Pollutants results in increased abundance of [Acrolein co-treated with methacrylaldehyde co-treated with alpha-pinene co-treated with Ozone]] which results in increased oxidation of PRKDC mRNA (PMID 32699268)
- [Acrolein co-treated with methacrylaldehyde co-treated with alpha-pinene co-treated with Ozone] results in increased oxidation of PRMT5 mRNA (PMID 32699268)
- [Air Pollutants results in increased abundance of [Acrolein co-treated with methacrylaldehyde co-treated with alpha-pinene co-treated with Ozone]] which results in increased oxidation of PRMT5 mRNA (PMID 32699268)
- [Acrolein co-treated with methacrylaldehyde co-treated with alpha-pinene co-treated with Ozone] results in increased oxidation of PROCR mRNA (PMID 32699268)
- [Air Pollutants results in increased abundance of [Acrolein co-treated with methacrylaldehyde co-treated with alpha-pinene co-treated with Ozone]] which results in increased oxidation of PROCR mRNA (PMID 32699268)
- [Acrolein co-treated with methacrylaldehyde co-treated with alpha-pinene co-treated with Ozone] results in increased oxidation of PRORP mRNA (PMID 32699268)
- [Air Pollutants results in increased abundance of [Acrolein co-treated with methacrylaldehyde co-treated with alpha-pinene co-treated with Ozone]] which results in increased oxidation of PRORP mRNA (PMID 32699268)
- [Acrolein co-treated with methacrylaldehyde co-treated with alpha-pinene co-treated with Ozone] results in increased oxidation of PROS1 mRNA (PMID 32699268)
- [Air Pollutants results in increased abundance of [Acrolein co-treated with methacrylaldehyde co-treated with alpha-pinene co-treated with Ozone]] which results in increased oxidation of PROS1 mRNA (PMID 32699268)
- [Acrolein co-treated with methacrylaldehyde co-treated with alpha-pinene co-treated with Ozone] results in increased expression of PROSER2 mRNA (PMID 32699268)
- [Air Pollutants results in increased abundance of [Acrolein co-treated with methacrylaldehyde co-treated with alpha-pinene co-treated with Ozone]] which results in increased expression of PROSER2 mRNA (PMID 32699268)
- [Acrolein co-treated with methacrylaldehyde co-treated with alpha-pinene co-treated with Ozone] results in increased oxidation of PRPF39 mRNA (PMID 32699268)
- [Air Pollutants results in increased abundance of [Acrolein co-treated with methacrylaldehyde co-treated with alpha-pinene co-treated with Ozone]] which results in increased oxidation of PRPF39 mRNA (PMID 32699268)
- [Acrolein co-treated with methacrylaldehyde co-treated with alpha-pinene co-treated with Ozone] results in increased oxidation of PRPS2 mRNA (PMID 32699268)
- [Air Pollutants results in increased abundance of [Acrolein co-treated with methacrylaldehyde co-treated with alpha-pinene co-treated with Ozone]] which results in increased oxidation of PRPS2 mRNA (PMID 32699268)
- [Acrolein co-treated with methacrylaldehyde co-treated with alpha-pinene co-treated with Ozone] results in increased oxidation of PRPSAP1 mRNA (PMID 32699268)
- [Air Pollutants results in increased abundance of [Acrolein co-treated with methacrylaldehyde co-treated with alpha-pinene co-treated with Ozone]] which results in increased oxidation of PRPSAP1 mRNA (PMID 32699268)
- [Acrolein co-treated with methacrylaldehyde co-treated with Ozone] results in increased expression of PRR12 mRNA (PMID 32845096)
- [Acrolein co-treated with methacrylaldehyde co-treated with alpha-pinene co-treated with Ozone] results in decreased expression of and results in increased oxidation of PRR13 mRNA (PMID 32699268)
- [Acrolein co-treated with methacrylaldehyde co-treated with Ozone] results in decreased expression of PRR13 mRNA (PMID 32845096)
- [Air Pollutants results in increased abundance of [Acrolein co-treated with methacrylaldehyde co-treated with alpha-pinene co-treated with Ozone]] which results in decreased expression of and results in increased oxidation of PRR13 mRNA (PMID 32699268)
- [Acrolein co-treated with methacrylaldehyde co-treated with alpha-pinene co-treated with Ozone] results in increased expression of and results in increased oxidation of PRR5L mRNA (PMID 32699268)
- [Air Pollutants results in increased abundance of [Acrolein co-treated with methacrylaldehyde co-treated with alpha-pinene co-treated with Ozone]] which results in increased expression of and results in increased oxidation of PRR5L mRNA (PMID 32699268)
- [Acrolein co-treated with methacrylaldehyde co-treated with alpha-pinene co-treated with Ozone] results in increased oxidation of PRRC2C mRNA (PMID 32699268)
- [Acrolein co-treated with methacrylaldehyde co-treated with Ozone] results in increased oxidation of PRRC2C mRNA (PMID 32845096)
- [Air Pollutants results in increased abundance of [Acrolein co-treated with methacrylaldehyde co-treated with alpha-pinene co-treated with Ozone]] which results in increased oxidation of PRRC2C mRNA (PMID 32699268)
- [Acrolein co-treated with methacrylaldehyde co-treated with alpha-pinene co-treated with Ozone] results in increased oxidation of PRXL2A mRNA (PMID 32699268)
- [Air Pollutants results in increased abundance of [Acrolein co-treated with methacrylaldehyde co-treated with alpha-pinene co-treated with Ozone]] which results in increased oxidation of PRXL2A mRNA (PMID 32699268)
- [Acrolein co-treated with methacrylaldehyde co-treated with alpha-pinene co-treated with Ozone] results in decreased expression of and results in increased oxidation of PRXL2B mRNA (PMID 32699268)
- [Air Pollutants results in increased abundance of [Acrolein co-treated with methacrylaldehyde co-treated with alpha-pinene co-treated with Ozone]] which results in decreased expression of and results in increased oxidation of PRXL2B mRNA (PMID 32699268)
- [Acrolein co-treated with methacrylaldehyde co-treated with alpha-pinene co-treated with Ozone] results in increased oxidation of PSMA3 mRNA (PMID 32699268)
- [Acrolein co-treated with methacrylaldehyde co-treated with Ozone] results in increased oxidation of PSMA3 mRNA (PMID 32845096)
- [Air Pollutants results in increased abundance of [Acrolein co-treated with methacrylaldehyde co-treated with alpha-pinene co-treated with Ozone]] which results in increased oxidation of PSMA3 mRNA (PMID 32699268)
- [Acrolein co-treated with methacrylaldehyde co-treated with alpha-pinene co-treated with Ozone] results in increased oxidation of PSMA5 mRNA (PMID 32699268)
- [Acrolein co-treated with methacrylaldehyde co-treated with Ozone] results in increased oxidation of PSMA5 mRNA (PMID 32845096)
- [Air Pollutants results in increased abundance of [Acrolein co-treated with methacrylaldehyde co-treated with alpha-pinene co-treated with Ozone]] which results in increased oxidation of PSMA5 mRNA (PMID 32699268)
- [Acrolein co-treated with methacrylaldehyde co-treated with alpha-pinene co-treated with Ozone] results in increased expression of PSMA7 mRNA (PMID 32699268)
- [Air Pollutants results in increased abundance of [Acrolein co-treated with methacrylaldehyde co-treated with alpha-pinene co-treated with Ozone]] which results in increased expression of PSMA7 mRNA (PMID 32699268)
- [Acrolein co-treated with methacrylaldehyde co-treated with alpha-pinene co-treated with Ozone] results in increased oxidation of PSMC6 mRNA (PMID 32699268)
- [Air Pollutants results in increased abundance of [Acrolein co-treated with methacrylaldehyde co-treated with alpha-pinene co-treated with Ozone]] which results in increased oxidation of PSMC6 mRNA (PMID 32699268)
- [Acrolein co-treated with methacrylaldehyde co-treated with alpha-pinene co-treated with Ozone] results in increased oxidation of PSMD1 mRNA (PMID 32699268)
- [Air Pollutants results in increased abundance of [Acrolein co-treated with methacrylaldehyde co-treated with alpha-pinene co-treated with Ozone]] which results in increased oxidation of PSMD1 mRNA (PMID 32699268)
- [Acrolein co-treated with methacrylaldehyde co-treated with alpha-pinene co-treated with Ozone] results in decreased expression of PSMD11 mRNA (PMID 32699268)
- [Air Pollutants results in increased abundance of [Acrolein co-treated with methacrylaldehyde co-treated with alpha-pinene co-treated with Ozone]] which results in decreased expression of PSMD11 mRNA (PMID 32699268)
- [Acrolein co-treated with methacrylaldehyde co-treated with Ozone] results in decreased expression of PSMD2 mRNA (PMID 32845096)
- [Acrolein co-treated with methacrylaldehyde co-treated with alpha-pinene co-treated with Ozone] results in increased expression of PSMD7 mRNA (PMID 32699268)
- [Air Pollutants results in increased abundance of [Acrolein co-treated with methacrylaldehyde co-treated with alpha-pinene co-treated with Ozone]] which results in increased expression of PSMD7 mRNA (PMID 32699268)
- [Acrolein co-treated with methacrylaldehyde co-treated with alpha-pinene co-treated with Ozone] results in increased oxidation of PSME1 mRNA (PMID 32699268)
- [Air Pollutants results in increased abundance of [Acrolein co-treated with methacrylaldehyde co-treated with alpha-pinene co-treated with Ozone]] which results in increased oxidation of PSME1 mRNA (PMID 32699268)
- [Acrolein co-treated with methacrylaldehyde co-treated with alpha-pinene co-treated with Ozone] results in increased expression of PTAFR mRNA (PMID 32699268)
- [Air Pollutants results in increased abundance of [Acrolein co-treated with methacrylaldehyde co-treated with alpha-pinene co-treated with Ozone]] which results in increased expression of PTAFR mRNA (PMID 32699268)
- [Acrolein co-treated with methacrylaldehyde co-treated with Ozone] results in increased oxidation of PTBP1 mRNA (PMID 32845096)
- [Acrolein co-treated with methacrylaldehyde co-treated with alpha-pinene co-treated with Ozone] results in increased oxidation of PTGS1 mRNA (PMID 32699268)
- [Air Pollutants results in increased abundance of [Acrolein co-treated with methacrylaldehyde co-treated with alpha-pinene co-treated with Ozone]] which results in increased oxidation of PTGS1 mRNA (PMID 32699268)
- rottlerin inhibits the reaction [Acrolein results in increased expression of PTGS2 mRNA] (PMID 17363696)
- rottlerin inhibits the reaction [Acrolein results in increased expression of PTGS2 protein] (PMID 17363696)
- [Acrolein co-treated with methacrylaldehyde co-treated with alpha-pinene co-treated with Ozone] results in increased expression of PTHLH mRNA (PMID 32699268)
- [Acrolein co-treated with methacrylaldehyde co-treated with Ozone] results in decreased expression of PTHLH mRNA (PMID 32845096)
- [Air Pollutants results in increased abundance of [Acrolein co-treated with methacrylaldehyde co-treated with alpha-pinene co-treated with Ozone]] which results in increased expression of PTHLH mRNA (PMID 32699268)
- [Acrolein co-treated with methacrylaldehyde co-treated with alpha-pinene co-treated with Ozone] results in increased oxidation of PTPA mRNA (PMID 32699268)
- [Air Pollutants results in increased abundance of [Acrolein co-treated with methacrylaldehyde co-treated with alpha-pinene co-treated with Ozone]] which results in increased oxidation of PTPA mRNA (PMID 32699268)
- Vanadates inhibits the reaction [Acrolein results in decreased activity of PTPN1 protein] (PMID 17655273)
- [Acrolein co-treated with methacrylaldehyde co-treated with alpha-pinene co-treated with Ozone] results in decreased expression of PTPRA mRNA (PMID 32699268)
- [Air Pollutants results in increased abundance of [Acrolein co-treated with methacrylaldehyde co-treated with alpha-pinene co-treated with Ozone]] which results in decreased expression of PTPRA mRNA (PMID 32699268)
- [Acrolein co-treated with methacrylaldehyde co-treated with alpha-pinene co-treated with Ozone] results in increased oxidation of PTPRF mRNA (PMID 32699268)
- [Air Pollutants results in increased abundance of [Acrolein co-treated with methacrylaldehyde co-treated with alpha-pinene co-treated with Ozone]] which results in increased oxidation of PTPRF mRNA (PMID 32699268)
- [Acrolein co-treated with methacrylaldehyde co-treated with alpha-pinene co-treated with Ozone] results in decreased expression of and results in increased oxidation of PTPRK mRNA (PMID 32699268)
- [Acrolein co-treated with methacrylaldehyde co-treated with Ozone] results in decreased expression of and results in increased oxidation of PTPRK mRNA (PMID 32845096)
- [Air Pollutants results in increased abundance of [Acrolein co-treated with methacrylaldehyde co-treated with alpha-pinene co-treated with Ozone]] which results in decreased expression of and results in increased oxidation of PTPRK mRNA (PMID 32699268)
- [Acrolein co-treated with methacrylaldehyde co-treated with alpha-pinene co-treated with Ozone] results in decreased expression of PTPRU mRNA (PMID 32699268)
- [Air Pollutants results in increased abundance of [Acrolein co-treated with methacrylaldehyde co-treated with alpha-pinene co-treated with Ozone]] which results in decreased expression of PTPRU mRNA (PMID 32699268)
